Abscisate biosynthesis in Nicotiana plumbaginifolia (Leadwort-leaved tobacco) (Tex-Mex tobacco)

Class: Plant hormone biosynthesis

Member: Zeaxanthin epoxidase, chloroplastic, gene ABA2, UniProt Q40412, EC 1.14.15.21
  all-trans-zeaxanthin + 4 reduced [2Fe-2S]-[ferredoxin] + 2 O2 + 4 H(+) = all-trans-violaxanthin + 4 oxidized [2Fe-2S]-[ferredoxin] + 2 H2O [RHEA:32443]
  Cofactors: FAD
  Location: Plastid, chloroplast membrane; Peripheral membrane protein. Plastid, chloroplast thylakoid membrane; Peripheral membrane protein
